L-homocysteine biosynthesis in Nicotiana tabacum (Common tobacco)

Class: Amino-acid biosynthesis

Sub-pathway: L-homocysteine from S-adenosyl-L-homocysteine
Step 1 of 1: Adenosylhomocysteinase, gene SAHH, UniProt P68173, EC 3.13.2.1
  S-adenosyl-L-homocysteine + H2O = L-homocysteine + adenosine [RHEA:21708]
  Cofactors: NAD(+)
